Organism: Desulfovibrio vulgaris str. Miyazaki F
Source: RegPrecise 3
Regulator type: Transcription factor
Size: 10 genes in 2 operons
Method: comparative genomics reconstruction; positions are relative to the first gene's start codon

Regulated operons:
Operon por-lldP-glcD-glcF-pta-ackA-DvMF_1866-lldG-lldEF
  Sites: TGTCCTACCTTTCGGACG at -631 (score 4.4); CATCCGTTTTTTCGGACA at -592 (score 5.1); CGTCCGGATTTTCGGACC at -467 (score 5.1)
  por (DvMF_1860): Pyruvate-flavodoxin oxidoreductase (EC 1.2.7.-)
  lldP (DvMF_1861): L-lactate permease
  glcD (DvMF_1862): Glycolate dehydrogenase (EC 1.1.99.14), subunit GlcD
  glcF (DvMF_1863): Glycolate dehydrogenase (EC 1.1.99.14), iron-sulfur subunit GlcF
  pta (DvMF_1864): Phosphate acetyltransferase (EC 2.3.1.8)
  ackA (DvMF_1865): Acetate kinase (EC 2.7.2.1)
  DvMF_1866: BioD-like N-terminal domain of phosphotransacetylase
  lldG (DvMF_1867): L-lactate dehydrogenase, hypothetical protein subunit LldG
  lldEF (DvMF_1868): L-lactate dehydrogenase, Fe-S oxidoreductase subunit LldE / L-lactate dehydrogenase, Iron-sulfur cluster-binding subunit LldF
Operon lldP2
  Sites: CGTCCCATATTGCGGAAT at -179 (score 3.8); TGTCTGAAAAAAAAGATT at -130 (score 3.7)
  lldP2 (DvMF_2129): L-lactate permease

Regulon: DVU3023 regulon
Biological process: Lactate utilization
Effector: Lactate
Regulator family: Fis
Regulator locus tag: DvMF_1859
Regulog: DVU3023 - Desulfovibrionales
